MDFI: pathway-derived functional interactions
Reactome functional interaction network. Organism: Homo sapiens.

MDFI is acted on by [expression control] BATF, EP300, SPI1.